# Guaiacol Drug Metabolism Action Pathway (SMP0144699)

Organism: Homo sapiens
Category: Metabolite Pathway / Drug Action

## Compounds and other labels in the diagram
Guaiacol